Receptor: ALOX5AP
Organism: Homo sapiens
Protein name: Arachidonate 5-lipoxygenase-activating protein

Ligands in cell-cell communication lists:
- ALOX5 (Polyunsaturated fatty acid 5-lipoxygenase): listed by CellPhoneDB (via LIANA); most lists have ligand and receptor the other way round